Organism: Pseudomonas aeruginosa PAO1
Location: Cytoplasmic Membrane
General function: metabolic process
Specific function: catalytic activity

Gene Ontology
Function: catalytic activity
Process: metabolic process

Protein: probable phospholipase (PA4339)